Malonyl-CoA biosynthesis in Clostridium botulinum (strain Eklund 17B / Type B)

Class: Lipid metabolism

Sub-pathway: malonyl-CoA from acetyl-CoA
Step 1 of 1: Acetyl-coenzyme A carboxylase carboxyl transferase subunit alpha, gene accA (CLL_A1156), UniProt B2THL2, EC 2.1.3.15
  N(6)-carboxybiotinyl-L-lysyl-[protein] + acetyl-CoA = N(6)-biotinyl-L-lysyl-[protein] + malonyl-CoA [RHEA:54728]
  Location: Cytoplasm
  Function: Component of the acetyl coenzyme A carboxylase (ACC) complex. First, biotin carboxylase catalyzes the carboxylation of biotin on its carrier protein (BCCP) and then the CO(2) group is transferred by the carboxyltransferase to acetyl-CoA to form malonyl-CoA.
  Evidence for the pathway: by sequence model
Step 1 of 1: Acetyl-coenzyme A carboxylase carboxyl transferase subunit beta, gene accD (CLL_A1155), UniProt B2THL1, EC 2.1.3.15
  N(6)-carboxybiotinyl-L-lysyl-[protein] + acetyl-CoA = N(6)-biotinyl-L-lysyl-[protein] + malonyl-CoA [RHEA:54728]
  Cofactors: Zn(2+)
  Location: Cytoplasm
  Evidence for the pathway: by sequence model
